Reaction: (9Z)-octadecenoyl-CoA + ergosterol = ergosteryl oleate + CoA
Mass and charge balanced.

The same reaction in each source database:
- MetaCyc: oleoyl-CoA + ergosterol => ergosteryl oleate + coenzyme A
- ModelSEED: Ergosterol + cis-octadec-9-enoyl-coa = CoA + 22E-ergosta-5,7,22-trien-3beta-yl (9Z)-octadec-9-enoate

Names: ergosterol O-acyltransferase; sterol O-acyltransferase
EC numbers: 2.3.1.26 (sterol O-acyltransferase)
Source identifiers: MetaCyc RXN-15134, ModelSEED rxn40649
MetaNetX MNXR119161
